Pyridoxine 5'-phosphate biosynthesis in Ehrlichia ruminantium (strain Welgevonden)

Class: Cofactor biosynthesis

Sub-pathway: pyridoxine 5'-phosphate from D-erythrose 4-phosphate
Step 5 of 5: Pyridoxine 5'-phosphate synthase, gene pdxJ (Erum2920), UniProt Q5HBN7, EC 2.6.99.2
  3-amino-2-oxopropyl phosphate + 1-deoxy-D-xylulose 5-phosphate = pyridoxine 5'-phosphate + phosphate + 2 H2O + H(+) [RHEA:15265]
  Location: Cytoplasm
  Function: Catalyzes the complicated ring closure reaction between the two acyclic compounds 1-deoxy-D-xylulose-5-phosphate (DXP) and 3-amino-2-oxopropyl phosphate (1-amino-acetone-3-phosphate or AAP) to form pyridoxine 5'-phosphate (PNP) and inorganic phosphate.
  Evidence for the pathway: by sequence model
